Tocochromanols in Tolerance of Cereals to Biotic Stresses: Specific Focus on Pathogenic and Toxigenic Fungal Species
Role of Tocochromanols in Tolerance of Cereals to Biotic Stresses: Specific Focus on Pathogenic and Toxigenic Fungal Species. Jean-Marie Savignac, et al. Int J Mol Sci. 2022 Aug;23(16):9303. PMC9408828, F2

Tocochromanol biosynthetic pathway.
